Curated chemical-gene interactions, Comparative Toxicogenomics Database
Organism: Danio rerio

Interactions in context:
- the compound inhibits the reaction [[6-fluorotestosterone co-treated with Norgestrel] binds to and results in increased activity of AR protein] (PMID 33049310)
- the compound binds to and results in decreased activity of ESR2A protein (PMID 33049310)
- the compound binds to and results in increased activity of ESR2B protein (PMID 33049310)
- the compound binds to and results in increased activity of PPARG protein (PMID 33049310)

Compound: Tetrachlorvinphos (MeSH D013751)
